Curated chemical-gene interactions, Comparative Toxicogenomics Database (part 2 of 4)
Organism: Homo sapiens

- [Coumestrol co-treated with the compound] results in increased expression of EED mRNA (PMID 19167446)
- [Coumestrol co-treated with the compound] results in decreased expression of EEF1A1 mRNA (PMID 19167446)
- [Coumestrol co-treated with the compound] results in decreased expression of EFEMP1 mRNA (PMID 19167446)
- [Coumestrol co-treated with the compound] results in decreased expression of EFHD1 mRNA (PMID 19167446)
- [Coumestrol co-treated with the compound] results in decreased expression of EFNA1 mRNA (PMID 19167446)
- [Coumestrol co-treated with the compound] results in decreased expression of EFNB2 mRNA (PMID 19167446)
- [Coumestrol co-treated with the compound] results in decreased expression of EGR1 mRNA (PMID 19167446)
- [Coumestrol co-treated with the compound] results in increased expression of EGR3 mRNA (PMID 19167446)
- [Coumestrol co-treated with the compound] results in decreased expression of ELF5 mRNA (PMID 19167446)
- [Coumestrol co-treated with the compound] results in increased expression of ELK1 mRNA (PMID 19167446)
- [Coumestrol co-treated with the compound] results in increased expression of ELOVL2 mRNA (PMID 19167446)
- [Coumestrol co-treated with the compound] results in increased expression of ELOVL6 mRNA (PMID 19167446)
- [Coumestrol co-treated with the compound] results in increased expression of ELOVL7 mRNA (PMID 19167446)
- [Coumestrol co-treated with the compound] results in increased expression of ELP6 mRNA (PMID 19167446)
- [Coumestrol co-treated with the compound] results in increased expression of EMC9 mRNA (PMID 19167446)
- [Coumestrol co-treated with the compound] results in increased expression of EME1 mRNA (PMID 19167446)
- [Coumestrol co-treated with the compound] results in decreased expression of ENC1 mRNA (PMID 19167446)
- [Coumestrol co-treated with the compound] results in increased expression of ENDOD1 mRNA (PMID 19167446)
- [Coumestrol co-treated with the compound] results in increased expression of ENOSF1 mRNA (PMID 19167446)
- [Coumestrol co-treated with the compound] results in decreased expression of ENTREP1 mRNA (PMID 19167446)
- [Coumestrol co-treated with the compound] results in decreased expression of EPB41L5 mRNA (PMID 19167446)
- [Coumestrol co-treated with the compound] results in decreased expression of EPHA4 mRNA (PMID 19167446)
- [Coumestrol co-treated with the compound] results in increased expression of EPS15L1 mRNA (PMID 19167446)
- [Coumestrol co-treated with the compound] results in increased expression of ERCC6L mRNA (PMID 19167446)
- [Coumestrol co-treated with the compound] results in increased expression of ERI2 mRNA (PMID 19167446)
- [Coumestrol co-treated with the compound] results in decreased expression of ERRFI1 mRNA (PMID 19167446)
- [Coumestrol co-treated with the compound] results in increased expression of ESPL1 mRNA (PMID 19167446)
- [Coumestrol co-treated with the compound] results in increased expression of EXO1 mRNA (PMID 19167446)
- [Coumestrol co-treated with the compound] results in decreased expression of EXOC2 mRNA (PMID 19167446)
- [Coumestrol co-treated with the compound] results in decreased expression of EXT1 mRNA (PMID 19167446)
- [Coumestrol co-treated with the compound] results in increased expression of EZH2 mRNA (PMID 19167446)
- [Coumestrol co-treated with the compound] results in decreased expression of EZR mRNA (PMID 19167446)
- [Coumestrol co-treated with the compound] results in decreased expression of F2RL1 mRNA (PMID 19167446)
- [Coumestrol co-treated with the compound] results in decreased expression of FAM107B mRNA (PMID 19167446)
- [Coumestrol co-treated with the compound] results in decreased expression of FAM110B mRNA (PMID 19167446)
- [Coumestrol co-treated with the compound] results in increased expression of FAM111A mRNA (PMID 19167446)
- [Coumestrol co-treated with the compound] results in decreased expression of FAM149B1 mRNA (PMID 19167446)
- [Coumestrol co-treated with the compound] results in decreased expression of FAM43A mRNA (PMID 19167446)
- [Coumestrol co-treated with the compound] results in increased expression of FANCD2 mRNA (PMID 19167446)
- [Coumestrol co-treated with the compound] results in increased expression of FANCG mRNA (PMID 19167446)
- [Coumestrol co-treated with the compound] results in increased expression of FANCI mRNA (PMID 19167446)
- [Coumestrol co-treated with the compound] results in increased expression of FANCL mRNA (PMID 19167446)
- [Coumestrol co-treated with the compound] results in decreased expression of FBXO38 mRNA (PMID 19167446)
- [Coumestrol co-treated with the compound] results in increased expression of FBXO5 mRNA (PMID 19167446)
- [Coumestrol co-treated with the compound] results in increased expression of FCMR mRNA (PMID 19167446)
- [Coumestrol co-treated with the compound] results in increased expression of FDFT1 mRNA (PMID 19167446)
- [Coumestrol co-treated with the compound] results in increased expression of FEN1 mRNA (PMID 19167446)
- [Coumestrol co-treated with the compound] results in decreased expression of FERMT2 mRNA (PMID 19167446)
- [Coumestrol co-treated with the compound] results in increased expression of FIBP mRNA (PMID 19167446)
- [Coumestrol co-treated with the compound] results in increased expression of FIGNL1 mRNA (PMID 19167446)
- [Coumestrol co-treated with the compound] results in decreased expression of FILIP1L mRNA (PMID 19167446)
- [Coumestrol co-treated with the compound] results in increased expression of FIRRM mRNA (PMID 19167446)
- [Coumestrol co-treated with the compound] results in increased expression of FKBP11 mRNA (PMID 19167446)
- [Coumestrol co-treated with the compound] results in increased expression of FKBP4 mRNA (PMID 19167446)
- [Coumestrol co-treated with the compound] results in decreased expression of FLCN mRNA (PMID 19167446)
- [Coumestrol co-treated with the compound] results in decreased expression of FNBP1 mRNA (PMID 19167446)
- [Coumestrol co-treated with the compound] results in decreased expression of FNBP1L mRNA (PMID 19167446)
- [Coumestrol co-treated with the compound] results in decreased expression of FOS mRNA (PMID 19167446)
- [Coumestrol co-treated with the compound] results in increased expression of FOXM1 mRNA (PMID 19167446)
- [Coumestrol co-treated with the compound] results in decreased expression of FOXO3 mRNA (PMID 19167446)
- [Coumestrol co-treated with the compound] results in decreased expression of FOXP2 mRNA (PMID 19167446)
- [Coumestrol co-treated with the compound] results in decreased expression of FRMD6 mRNA (PMID 19167446)
- [Coumestrol co-treated with the compound] results in decreased expression of FSCN1 mRNA (PMID 19167446)
- [Coumestrol co-treated with the compound] results in decreased expression of FYCO1 mRNA (PMID 19167446)
- [Coumestrol co-treated with the compound] results in increased expression of G2E3 mRNA (PMID 19167446)
- [Coumestrol co-treated with the compound] results in increased expression of G3BP2 mRNA (PMID 19167446)
- [Coumestrol co-treated with the compound] results in increased expression of GABPB2 mRNA (PMID 19167446)
- [Coumestrol co-treated with the compound] results in decreased expression of GADD45A mRNA (PMID 19167446)
- [Coumestrol co-treated with the compound] results in decreased expression of GALNS mRNA (PMID 19167446)
- [Coumestrol co-treated with the compound] results in decreased expression of GALNT1 mRNA (PMID 19167446)
- [Coumestrol co-treated with the compound] results in decreased expression of GALNT10 mRNA (PMID 19167446)
- [Coumestrol co-treated with the compound] results in decreased expression of GALNT7 mRNA (PMID 19167446)
- [Coumestrol co-treated with the compound] results in increased expression of GANAB mRNA (PMID 19167446)
- [Coumestrol co-treated with the compound] results in increased expression of GAS2L3 mRNA (PMID 19167446)
- [Coumestrol co-treated with the compound] results in decreased expression of GATA2 mRNA (PMID 19167446)
- [Coumestrol co-treated with the compound] results in decreased expression of GBP2 mRNA (PMID 19167446)
- [Coumestrol co-treated with the compound] results in increased expression of GCHFR mRNA (PMID 19167446)
- [Coumestrol co-treated with the compound] results in decreased expression of GDF15 mRNA (PMID 19167446)
- [Coumestrol co-treated with the compound] results in decreased expression of GDPD3 mRNA (PMID 19167446)
- [Coumestrol co-treated with the compound] results in increased expression of GEMIN2 mRNA (PMID 19167446)
- [Coumestrol co-treated with the compound] results in increased expression of GFRA1 mRNA (PMID 19167446)
- [Coumestrol co-treated with the compound] results in increased expression of GGCT mRNA (PMID 19167446)
- [Coumestrol co-treated with the compound] results in increased expression of GGH mRNA (PMID 19167446)
- [Coumestrol co-treated with the compound] results in increased expression of GINS1 mRNA (PMID 19167446)
- [Coumestrol co-treated with the compound] results in increased expression of GINS2 mRNA (PMID 19167446)
- [Coumestrol co-treated with the compound] results in increased expression of GINS3 mRNA (PMID 19167446)
- [Coumestrol co-treated with the compound] results in increased expression of GINS4 mRNA (PMID 19167446)
- [Coumestrol co-treated with the compound] results in increased expression of GLE1 mRNA (PMID 19167446)
- [Coumestrol co-treated with the compound] results in increased expression of GMNN mRNA (PMID 19167446)
- [Coumestrol co-treated with the compound] results in increased expression of GMPS mRNA (PMID 19167446)
- [Coumestrol co-treated with the compound] results in decreased expression of GOLGA2 mRNA (PMID 19167446)
- [Coumestrol co-treated with the compound] results in increased expression of GOT1 mRNA (PMID 19167446)
- [Coumestrol co-treated with the compound] results in increased expression of GPAA1 mRNA (PMID 19167446)
- [Coumestrol co-treated with the compound] results in increased expression of GPAT4 mRNA (PMID 19167446)
- [Coumestrol co-treated with the compound] results in decreased expression of GPRC5A mRNA (PMID 19167446)
- [Coumestrol co-treated with the compound] results in decreased expression of GPRC5C mRNA (PMID 19167446)
- [Coumestrol co-treated with the compound] results in increased expression of GPSM2 mRNA (PMID 19167446)
- [Coumestrol co-treated with the compound] results in decreased expression of GRAMD1A mRNA (PMID 19167446)
- [Coumestrol co-treated with the compound] results in increased expression of GREB1 mRNA (PMID 19167446)
- [Coumestrol co-treated with the compound] results in decreased expression of GRHL3 mRNA (PMID 19167446)
- [Coumestrol co-treated with the compound] results in decreased expression of GTF2IRD1 mRNA (PMID 19167446)
- [Coumestrol co-treated with the compound] results in increased expression of GTSE1 mRNA (PMID 19167446)
- [Coumestrol co-treated with the compound] results in decreased expression of GULP1 mRNA (PMID 19167446)
- [Coumestrol co-treated with the compound] results in decreased expression of H1-2 mRNA (PMID 19167446)
- [Coumestrol co-treated with the compound] results in decreased expression of H2AC25 mRNA (PMID 19167446)
- [Coumestrol co-treated with the compound] results in decreased expression of H2AC6 mRNA (PMID 19167446)
- [Coumestrol co-treated with the compound] results in decreased expression of H2AC8 mRNA (PMID 19167446)
- [Coumestrol co-treated with the compound] results in increased expression of H2AX mRNA (PMID 19167446)
- [Coumestrol co-treated with the compound] results in increased expression of H2AZ1 mRNA (PMID 19167446)
- [Coumestrol co-treated with the compound] results in increased expression of H2AZ2 mRNA (PMID 19167446)
- [Coumestrol co-treated with the compound] results in decreased expression of H2BC21 mRNA (PMID 19167446)
- [Coumestrol co-treated with the compound] results in decreased expression of H2BC4 mRNA (PMID 19167446)
- [Coumestrol co-treated with the compound] results in decreased expression of H2BC5 mRNA (PMID 19167446)
- [Coumestrol co-treated with the compound] results in decreased expression of H2BC8 mRNA (PMID 19167446)
- [Coumestrol co-treated with the compound] results in decreased expression of H2BC9 mRNA (PMID 19167446)
- [Coumestrol co-treated with the compound] results in decreased expression of H3-3B mRNA (PMID 19167446)
- [Coumestrol co-treated with the compound] results in decreased expression of H3C10 mRNA (PMID 19167446)
- [Coumestrol co-treated with the compound] results in decreased expression of H3C4 mRNA (PMID 19167446)
- [Coumestrol co-treated with the compound] results in decreased expression of H4C8 mRNA (PMID 19167446)
- [Coumestrol co-treated with the compound] results in increased expression of HACL2 mRNA (PMID 19167446)
- [Coumestrol co-treated with the compound] results in increased expression of HADH mRNA (PMID 19167446)
- [Coumestrol co-treated with the compound] results in increased expression of HAUS1 mRNA (PMID 19167446)
- [Coumestrol co-treated with the compound] results in increased expression of HAUS4 mRNA (PMID 19167446)
- [Coumestrol co-treated with the compound] results in decreased expression of HEBP1 mRNA (PMID 19167446)
- [Coumestrol co-treated with the compound] results in increased expression of HELLS mRNA (PMID 19167446)
- [Coumestrol co-treated with the compound] results in decreased expression of HELZ2 mRNA (PMID 19167446)
- [Coumestrol co-treated with the compound] results in decreased expression of HERC1 mRNA (PMID 19167446)
- [Coumestrol co-treated with the compound] results in decreased expression of HES1 mRNA (PMID 19167446)
- [Coumestrol co-treated with the compound] results in increased expression of HIRIP3 mRNA (PMID 19167446)
- [Coumestrol co-treated with the compound] results in increased expression of HJURP mRNA (PMID 19167446)
- [Coumestrol co-treated with the compound] results in increased expression of HMGA1 mRNA (PMID 19167446)
- [Coumestrol co-treated with the compound] results in increased expression of HMGB1 mRNA (PMID 19167446)
- [Coumestrol co-treated with the compound] results in increased expression of HMGB2 mRNA (PMID 19167446)
- [Coumestrol co-treated with the compound] results in increased expression of HMGN3 mRNA (PMID 19167446)
- [Coumestrol co-treated with the compound] results in increased expression of HMMR mRNA (PMID 19167446)
- [Coumestrol co-treated with the compound] results in increased expression of HNRNPH1 mRNA (PMID 19167446)
- [Coumestrol co-treated with the compound] results in increased expression of HOXC6 mRNA (PMID 19167446)
- [Coumestrol co-treated with the compound] results in increased expression of HPRT1 mRNA (PMID 19167446)
- [Coumestrol co-treated with the compound] results in decreased expression of HS6ST2 mRNA (PMID 19167446)
- [Coumestrol co-treated with the compound] results in increased expression of HSD17B6 mRNA (PMID 19167446)
- [Coumestrol co-treated with the compound] results in increased expression of HSPA4L mRNA (PMID 19167446)
- [Coumestrol co-treated with the compound] results in increased expression of HYLS1 mRNA (PMID 19167446)
- [Coumestrol co-treated with the compound] results in decreased expression of ICA1 mRNA (PMID 19167446)
- [Coumestrol co-treated with the compound] results in decreased expression of ICE1 mRNA (PMID 19167446)
- [Coumestrol co-treated with the compound] results in increased expression of ICMT mRNA (PMID 19167446)
- [Coumestrol co-treated with the compound] results in decreased expression of ID3 mRNA (PMID 19167446)
- [Coumestrol co-treated with the compound] results in decreased expression of IDS mRNA (PMID 19167446)
- [Coumestrol co-treated with the compound] results in decreased expression of IER2 mRNA (PMID 19167446)
- [Coumestrol co-treated with the compound] results in decreased expression of IER5 mRNA (PMID 19167446)
- [Coumestrol co-treated with the compound] results in decreased expression of IFI44L mRNA (PMID 19167446)
- [Coumestrol co-treated with the compound] results in decreased expression of IFIT2 mRNA (PMID 19167446)
- [Coumestrol co-treated with the compound] results in increased expression of IFRD2 mRNA (PMID 19167446)
- [Coumestrol co-treated with the compound] results in decreased expression of IFT122 mRNA (PMID 19167446)
- [Coumestrol co-treated with the compound] results in decreased expression of IFT20 mRNA (PMID 19167446)
- [Coumestrol co-treated with the compound] results in decreased expression of IFT43 mRNA (PMID 19167446)
- [Coumestrol co-treated with the compound] results in increased expression of IGFBP2 mRNA (PMID 19167446)
- [Coumestrol co-treated with the compound] results in increased expression of IGFBP4 mRNA (PMID 19167446)
- [Coumestrol co-treated with the compound] results in decreased expression of IGFBP5 mRNA (PMID 19167446)
- [Coumestrol co-treated with the compound] results in increased expression of IGFLR1 mRNA (PMID 19167446)
- [Coumestrol co-treated with the compound] results in decreased expression of IL1R1 mRNA (PMID 19167446)
- [Coumestrol co-treated with the compound] results in increased expression of IL20 mRNA (PMID 19167446)
- [Coumestrol co-treated with the compound] results in increased expression of ILF2 mRNA (PMID 19167446)
- [Coumestrol co-treated with the compound] results in increased expression of INCENP mRNA (PMID 19167446)
- [Coumestrol co-treated with the compound] results in decreased expression of INHBB mRNA (PMID 19167446)
- [Coumestrol co-treated with the compound] results in increased expression of INO80E mRNA (PMID 19167446)
- [Coumestrol co-treated with the compound] results in increased expression of INSIG1 mRNA (PMID 19167446)
- [Coumestrol co-treated with the compound] results in decreased expression of IP6K2 mRNA (PMID 19167446)
- [Coumestrol co-treated with the compound] results in decreased expression of IQCK mRNA (PMID 19167446)
- [Coumestrol co-treated with the compound] results in increased expression of IQGAP3 mRNA (PMID 19167446)
- [Coumestrol co-treated with the compound] results in decreased expression of IRF6 mRNA (PMID 19167446)
- [Coumestrol co-treated with the compound] results in decreased expression of IRF9 mRNA (PMID 19167446)
- [Coumestrol co-treated with the compound] results in decreased expression of IRS2 mRNA (PMID 19167446)
- [Coumestrol co-treated with the compound] results in increased expression of ISYNA1 mRNA (PMID 19167446)
- [Coumestrol co-treated with the compound] results in decreased expression of ITGA2 mRNA (PMID 19167446)
- [Coumestrol co-treated with the compound] results in increased expression of ITGAE mRNA (PMID 19167446)
- [Coumestrol co-treated with the compound] results in increased expression of ITGB3BP mRNA (PMID 19167446)
- [Coumestrol co-treated with the compound] results in decreased expression of ITPR1 mRNA (PMID 19167446)
- [Coumestrol co-treated with the compound] results in decreased expression of JAG1 mRNA (PMID 19167446)
- [Coumestrol co-treated with the compound] results in decreased expression of JMY mRNA (PMID 19167446)
- [Coumestrol co-treated with the compound] results in decreased expression of JUN mRNA (PMID 19167446)
- [Coumestrol co-treated with the compound] results in decreased expression of JUNB mRNA (PMID 19167446)
- [Coumestrol co-treated with the compound] results in decreased expression of KDM5B mRNA (PMID 19167446)
- [Coumestrol co-treated with the compound] results in decreased expression of KIAA0513 mRNA (PMID 19167446)
- [Coumestrol co-treated with the compound] results in decreased expression of KIDINS220 mRNA (PMID 19167446)
- [Coumestrol co-treated with the compound] results in increased expression of KIF11 mRNA (PMID 19167446)
- [Coumestrol co-treated with the compound] results in increased expression of KIF14 mRNA (PMID 19167446)
- [Coumestrol co-treated with the compound] results in increased expression of KIF18A mRNA (PMID 19167446)
- [Coumestrol co-treated with the compound] results in increased expression of KIF20A mRNA (PMID 19167446)
- [Coumestrol co-treated with the compound] results in increased expression of KIF2C mRNA (PMID 19167446)
- [Coumestrol co-treated with the compound] results in decreased expression of KIF5C mRNA (PMID 19167446)
- [Coumestrol co-treated with the compound] results in increased expression of KIFC1 mRNA (PMID 19167446)
- [Coumestrol co-treated with the compound] results in decreased expression of KLF12 mRNA (PMID 19167446)
- [Coumestrol co-treated with the compound] results in decreased expression of KLF6 mRNA (PMID 19167446)
- [Coumestrol co-treated with the compound] results in decreased expression of KLF9 mRNA (PMID 19167446)
- [Coumestrol co-treated with the compound] results in increased expression of KLHDC3 mRNA (PMID 19167446)
- [Coumestrol co-treated with the compound] results in decreased expression of KLHL24 mRNA (PMID 19167446)
- [Coumestrol co-treated with the compound] results in decreased expression of KLHL5 mRNA (PMID 19167446)
- [Coumestrol co-treated with the compound] results in decreased expression of KMT2E mRNA (PMID 19167446)
- [Coumestrol co-treated with the compound] results in increased expression of KNSTRN mRNA (PMID 19167446)
- [Coumestrol co-treated with the compound] results in decreased expression of KPNA4 mRNA (PMID 19167446)
- [Coumestrol co-treated with the compound] results in decreased expression of KRT80 mRNA (PMID 19167446)
- [Coumestrol co-treated with the compound] results in decreased expression of L1CAM mRNA (PMID 19167446)
- [Coumestrol co-treated with the compound] results in increased expression of L2HGDH mRNA (PMID 19167446)
- [Coumestrol co-treated with the compound] results in increased expression of LAGE3 mRNA (PMID 19167446)
- [Coumestrol co-treated with the compound] results in decreased expression of LARP6 mRNA (PMID 19167446)
- [Coumestrol co-treated with the compound] results in increased expression of LCMT2 mRNA (PMID 19167446)
- [Coumestrol co-treated with the compound] results in increased expression of LDLR mRNA (PMID 19167446)
- [Coumestrol co-treated with the compound] results in decreased expression of LEPR mRNA (PMID 19167446)
- [Coumestrol co-treated with the compound] results in decreased expression of LGALS1 mRNA (PMID 19167446)
- [Coumestrol co-treated with the compound] results in increased expression of LIG1 mRNA (PMID 19167446)
- [Coumestrol co-treated with the compound] results in increased expression of LINC00052 mRNA (PMID 19167446)
- [Coumestrol co-treated with the compound] results in increased expression of LMNB1 mRNA (PMID 19167446)
- [Coumestrol co-treated with the compound] results in increased expression of LMNB2 mRNA (PMID 19167446)
- [Coumestrol co-treated with the compound] results in increased expression of LRIG1 mRNA (PMID 19167446)
- [Coumestrol co-treated with the compound] results in increased expression of LRR1 mRNA (PMID 19167446)
- [Coumestrol co-treated with the compound] results in increased expression of LSM2 mRNA (PMID 19167446)
- [Coumestrol co-treated with the compound] results in increased expression of MAD2L1 mRNA (PMID 19167446)
- [Coumestrol co-treated with the compound] results in decreased expression of MAFF mRNA (PMID 19167446)
- [Coumestrol co-treated with the compound] results in decreased expression of MAGI1 mRNA (PMID 19167446)
- [Coumestrol co-treated with the compound] results in decreased expression of MALAT1 mRNA (PMID 19167446)
- [Coumestrol co-treated with the compound] results in decreased expression of MAP1B mRNA (PMID 19167446)
- [Coumestrol co-treated with the compound] results in decreased expression of MAP4K4 mRNA (PMID 19167446)
- the compound inhibits the reaction [Lipopolysaccharides results in increased phosphorylation of MAPK1 protein] (PMID 29740324)
- [Coumestrol co-treated with the compound] results in increased expression of MAST4 mRNA (PMID 19167446)
- [Coumestrol co-treated with the compound] results in increased expression of MASTL mRNA (PMID 19167446)
- [Coumestrol co-treated with the compound] results in decreased expression of MATN3 mRNA (PMID 19167446)
- [Coumestrol co-treated with the compound] results in increased expression of MAZ mRNA (PMID 19167446)
- [Coumestrol co-treated with the compound] results in decreased expression of MB21D2 mRNA (PMID 19167446)
- [Coumestrol co-treated with the compound] results in increased expression of MCAM mRNA (PMID 19167446)
- [Coumestrol co-treated with the compound] results in increased expression of MCM10 mRNA (PMID 19167446)
- [Coumestrol co-treated with the compound] results in increased expression of MCM2 mRNA (PMID 19167446)
- [Coumestrol co-treated with the compound] results in increased expression of MCM3 mRNA (PMID 19167446)
- [Coumestrol co-treated with the compound] results in increased expression of MCM4 mRNA (PMID 19167446)
- [Coumestrol co-treated with the compound] results in increased expression of MCM5 mRNA (PMID 19167446)
- [Coumestrol co-treated with the compound] results in increased expression of MCM6 mRNA (PMID 19167446)
- [Coumestrol co-treated with the compound] results in increased expression of MCM7 mRNA (PMID 19167446)
- [Coumestrol co-treated with the compound] results in increased expression of MCM8 mRNA (PMID 19167446)
- [Coumestrol co-treated with the compound] results in increased expression of MCUB mRNA (PMID 19167446)
- [Coumestrol co-treated with the compound] results in increased expression of MDC1 mRNA (PMID 19167446)
- [Coumestrol co-treated with the compound] results in increased expression of MEA1 mRNA (PMID 19167446)
- [Coumestrol co-treated with the compound] results in decreased expression of MEAF6 mRNA (PMID 19167446)
- [Coumestrol co-treated with the compound] results in decreased expression of MEF2A mRNA (PMID 19167446)
- [Coumestrol co-treated with the compound] results in increased expression of MELK mRNA (PMID 19167446)
- [Coumestrol co-treated with the compound] results in increased expression of MEPCE mRNA (PMID 19167446)
- [Coumestrol co-treated with the compound] results in decreased expression of METAP2 mRNA (PMID 19167446)
- [Coumestrol co-treated with the compound] results in decreased expression of MGAT4B mRNA (PMID 19167446)
- [Coumestrol co-treated with the compound] results in decreased expression of MGLL mRNA (PMID 19167446)

Compound: 2,3-bis(3'-hydroxybenzyl)butyrolactone (MeSH C029497)
